EC 1.2.1.30: carboxylate reductase (NADP+) (BRENDA) (part 3 of 5)
kcat/KM in Mycolicibacterium smegmatis: 0.025 mM-1 s-1 for 3-Methoxybenzoate (pH 7.8, 30°C) [Finnigan 2017]; 0.064 mM-1 s-1 for furan-2-carboxylate (pH 8.0, 30°C) [Finnigan 2017]; 0.27 mM-1 s-1 for Butanoate (pH 8.0, 30°C) [Finnigan 2017]; 0.62 mM-1 s-1 for Thiophene-2-carboxylate (pH 8.0, 30°C) [Finnigan 2017]; 0.965 mM-1 s-1 for benzoate (pH 7.8, 30°C) [Finnigan 2017]; 1.28 mM-1 s-1 for octadecanoate (pH 8.0, 30°C) [Finnigan 2017]; 1.34 mM-1 s-1 for 3-Nitrobenzoate (pH 7.8, 30°C) [Finnigan 2017]; 4.63 mM-1 s-1 for 3-oxo-3-phenylpropanoate (pH 8.0, 30°C) [Finnigan 2017]; 15.68 mM-1 s-1 for 4-Methoxybenzoate (pH 7.8, 30°C) [Finnigan 2017]; 16.06 mM-1 s-1 for 4-Methylbenzoate (pH 7.8, 30°C) [Finnigan 2017]; 19.19 mM-1 s-1 for 3-Phenylpropionate (pH 8.0, 30°C) [Finnigan 2017]; 26.27 mM-1 s-1 for (E)-3-phenylprop-2-enoate (pH 8.0, 30°C) [Finnigan 2017]; 43.6 mM-1 s-1 for dodecanoate (pH 8.0, 30°C) [Finnigan 2017]; 49.3 mM-1 s-1 for Octanoate (pH 8.0, 30°C) [Finnigan 2017]; 61.67 mM-1 s-1 for trans-2-phenylcyclopropane-1-carboxylate (pH 8.0, 30°C) [Finnigan 2017]
pH optimum in Mycolicibacterium smegmatis: 8 [Finnigan 2017]
Temperature optimum in Mycolicibacterium smegmatis: 30 °C (assay at) [Finnigan 2017]
Thermal stability in Mycolicibacterium smegmatis: enzyme half-lives at different conditions, overview [Finnigan 2017]; 30 °C (half-life is 53.7 h) [Finnigan 2017]
Cloning in Mycolicibacterium smegmatis: DNA and amino acid sequence determination and analysis, phylogenetic analysis [Finnigan 2017]
Application in Mycolicibacterium smegmatis: synthesis (carboxylic acid reductases are important enzymes in the toolbox for sustainable chemistry and provide specific use as biocatalysts, application for the reduction of fatty acids to fatty alcohols) [Finnigan 2017]
Names used in Mycolicibacterium smegmatis: CAR [Finnigan 2017]; Carboxylic acid reductase [Finnigan 2017]; msCAR [Finnigan 2017]

Protein in Mycolicibacterium phlei: studied in [Finnigan 2017]
Reaction and mechanism in Mycolicibacterium phlei: an aromatic aldehyde + NADP+ + AMP + diphosphate = an aromatic acid + NADPH + H+ + ATP (product inhibition by NADP+, adenosine monophosphate, and diphosphate indicates that the binding of substrates at the adenylation domain is ordered with ATP binding first, proposed catalytic mechanism in 4 steps, overview. The first two steps, the relatively unreactive carboxylic acid is activated to form a thioester with the phosphopantetheine arm at the N-terminal adenylation domain (1) ATP and a carboxylic acid enter the active site of the adenylation domain in which the alpha-phosphate of ATP is attacked by an O-atom from the carboxylic acid to form an AMP-acyl phosphoester with the release of diphosphate.(2) The thiol group of the phosphopantetheine arm can then attack the carbonyl carbon atom of the AMP-acyl phosphoester intermediate nucleophilically to release AMP and to form an acyl thioester with the phosphopantetheine arm. (3) The phosphopantetheine arm transfers to the C-terminal reductase domain in which (4) the thioester is reduced by NADPH, the aldehyde and NADP+ are released, and the thiol of the phosphopantetheine arm is regenerated in the process) [Finnigan 2017]
Substrates and products in Mycolicibacterium phlei: (E)-3-phenylprop-2-enoate + NADPH + H+ + ATP -> (E)-3-phenylprop2-enal + NADP+ + AMP + diphosphate [Finnigan 2017]; 3-methoxybenzoate + NADPH + H+ + ATP -> 3-methoxybenzaldehyde + NADP+ + AMP + diphosphate [Finnigan 2017]; 3-nitrobenzoate + NADPH + H+ + ATP -> 3-nitrobenzaldehyde + NADP+ + AMP + diphosphate [Finnigan 2017]; 3-oxo-3-phenylpropanoate + NADPH + H+ + ATP -> 3-oxo-3-phenylpropanal + NADP+ + AMP + diphosphate [Finnigan 2017]; 3-phenylpropionate + NADPH + H+ + ATP -> 3-phenylpropionaldehyde + NADP+ + AMP + diphosphate [Finnigan 2017]; 4-methoxybenzoate + NADPH + H+ + ATP -> 4-methoxybenzaldehyde + NADP+ + AMP + diphosphate [Finnigan 2017]; 4-methylbenzoate + NADPH + H+ + ATP -> 4-methylbenzaldehyde + NADP+ + AMP + diphosphate [Finnigan 2017]; aromatic acid + NADPH + H+ + ATP -> aromatic aldehyde + NADP+ + AMP + diphosphate [Finnigan 2017]; benzoate + NADPH + H+ + ATP -> benzaldehyde + NADP+ + AMP + diphosphate [Finnigan 2017]; dodecanoate + NADPH + H+ + ATP -> dodecanal + NADP+ + AMP + diphosphate [Finnigan 2017]; no activity with 2-methoxybenzoate, 4-nitrobenzoate, 2-nitrobenzoate, phenylpropynoate, butanoate, pyridine-2-carboxylate, 1H-pyrrole-2-carboxylate, and furan-2-carboxylate [Finnigan 2017]; octadecanoate + NADPH + H+ + ATP -> octadecanal + NADP+ + AMP + diphosphate [Finnigan 2017]; octanoate + NADPH + H+ + ATP -> octanal + NADP+ + AMP + diphosphate [Finnigan 2017]; thiophene-2-carboxylate + NADPH + H+ + ATP -> thiophene-2-carbaldehyde + NADP+ + AMP + diphosphate [Finnigan 2017]; trans-2-phenylcyclopropane-1-carboxylate + NADPH + H+ + ATP -> trans-2-phenylcyclopropane-1-carbaldehyde + NADP+ + AMP + diphosphate [Finnigan 2017]
Cofactors in Mycolicibacterium phlei: ATP [Finnigan 2017]; NADPH [Finnigan 2017]
Inhibitors (-) in Mycolicibacterium phlei: AMP (product inhibition, competitive versus ATP) [Finnigan 2017]; diphosphate (product inhibition, mixed inhibition with ATP, competitive versus 4-methylbenzoic acid) [Finnigan 2017]; NADP+ (product inhibition, NADP+ shows competitive inhibition with NADPH) [Finnigan 2017]
Ki in Mycolicibacterium phlei: 0.143 mM for NADP+ (pH and temperature not specified in the publication) [Finnigan 2017]; 0.22 mM for diphosphate (pH and temperature not specified in the publication, versus ATP) [Finnigan 2017]; 0.34 mM for diphosphate (pH and temperature not specified in the publication, versus 4-methylbenzoic acid) [Finnigan 2017]; 8.3 mM for AMP (pH and temperature not specified in the publication) [Finnigan 2017]
KM in Mycolicibacterium phlei: kinetic analysis [Finnigan 2017]; 0.09 mM for dodecanoate (pH 7.3, 30°C) [Finnigan 2017]; 0.09 mM for octadecanoate (pH 7.3, 30°C) [Finnigan 2017]; 0.3 mM for 3-Nitrobenzoate (pH 7.3, 30°C) [Finnigan 2017]; 0.3 mM for (E)-3-phenylprop-2-enoate (pH 7.3, 30°C) [Finnigan 2017]; 1.8 mM for trans-2-phenylcyclopropane-1-carboxylate (pH 7.3, 30°C) [Finnigan 2017]; 2 mM for Octanoate (pH 7.3, 30°C) [Finnigan 2017]; 2.8 mM for 4-Methoxybenzoate (pH 7.3, 30°C) [Finnigan 2017]; 3 mM for 3-Methoxybenzoate (pH 7.3, 30°C) [Finnigan 2017]; 3 mM for 3-Phenylpropionate (pH 7.3, 30°C) [Finnigan 2017]; 3.7 mM for 4-Methylbenzoate (pH 7.3, 30°C) [Finnigan 2017]; 3.8 mM for 3-oxo-3-phenylpropanoate (pH 7.3, 30°C) [Finnigan 2017]; 20 mM for benzoate (pH 7.3, 30°C) [Finnigan 2017]; 50 mM for Thiophene-2-carboxylate (pH 7.3, 30°C) [Finnigan 2017]
kcat in Mycolicibacterium phlei: 0.062 s-1 for 3-Nitrobenzoate (pH 7.3, 30°C) [Finnigan 2017]; 0.062 s-1 for octadecanoate (pH 7.3, 30°C) [Finnigan 2017]; 0.3 s-1 for 3-oxo-3-phenylpropanoate (pH 7.3, 30°C) [Finnigan 2017]; 0.33 s-1 for trans-2-phenylcyclopropane-1-carboxylate (pH 7.3, 30°C) [Finnigan 2017]; 0.358 s-1 for 3-Phenylpropionate (pH 7.3, 30°C) [Finnigan 2017]; 0.83 s-1 for Thiophene-2-carboxylate (pH 7.3, 30°C) [Finnigan 2017]; 0.92 s-1 for dodecanoate (pH 7.3, 30°C) [Finnigan 2017]; 0.97 s-1 for Octanoate (pH 7.3, 30°C) [Finnigan 2017]; 1.12 s-1 for (E)-3-phenylprop-2-enoate (pH 7.3, 30°C) [Finnigan 2017]; 1.73 s-1 for 3-Methoxybenzoate (pH 7.3, 30°C) [Finnigan 2017]; 2.03 s-1 for 4-Methylbenzoate (pH 7.3, 30°C) [Finnigan 2017]; 2.2 s-1 for 4-Methoxybenzoate (pH 7.3, 30°C) [Finnigan 2017]; 2.33 s-1 for benzoate (pH 7.3, 30°C) [Finnigan 2017]
kcat/KM in Mycolicibacterium phlei: 0.0166 mM-1 s-1 for Thiophene-2-carboxylate (pH 7.3, 30°C) [Finnigan 2017]; 0.079 mM-1 s-1 for 3-oxo-3-phenylpropanoate (pH 7.3, 30°C) [Finnigan 2017]; 0.119 mM-1 s-1 for 3-Phenylpropionate (pH 7.3, 30°C) [Finnigan 2017]; 0.12 mM-1 s-1 for benzoate (pH 7.3, 30°C) [Finnigan 2017]; 0.183 mM-1 s-1 for trans-2-phenylcyclopropane-1-carboxylate (pH 7.3, 30°C) [Finnigan 2017]; 0.21 mM-1 s-1 for 3-Nitrobenzoate (pH 7.3, 30°C) [Finnigan 2017]; 0.485 mM-1 s-1 for Octanoate (pH 7.3, 30°C) [Finnigan 2017]; 0.55 mM-1 s-1 for 4-Methylbenzoate (pH 7.3, 30°C) [Finnigan 2017]; 0.58 mM-1 s-1 for 3-Methoxybenzoate (pH 7.3, 30°C) [Finnigan 2017]; 0.689 mM-1 s-1 for octadecanoate (pH 7.3, 30°C) [Finnigan 2017]; 0.79 mM-1 s-1 for 4-Methoxybenzoate (pH 7.3, 30°C) [Finnigan 2017]; 3.73 mM-1 s-1 for (E)-3-phenylprop-2-enoate (pH 7.3, 30°C) [Finnigan 2017]; 10.22 mM-1 s-1 for dodecanoate (pH 7.3, 30°C) [Finnigan 2017]
pH optimum in Mycolicibacterium phlei: 7.3 [Finnigan 2017]
Temperature optimum in Mycolicibacterium phlei: 30 °C (assay at) [Finnigan 2017]
Thermal stability in Mycolicibacterium phlei: enzyme half-lives at different conditions, overview [Finnigan 2017]; 30 °C (half-life is 132.2 h) [Finnigan 2017]; 42-50 °C (enzyme mpCAR retains 92% of its activity following the same incubation at 42°C. mpCAR is able to retain residual activity up to 50°C) [Finnigan 2017]
Cloning in Mycolicibacterium phlei: DNA and amino acid sequence determination and analysis, phylogenetic analysis [Finnigan 2017]
Application in Mycolicibacterium phlei: synthesis (carboxylic acid reductases are important enzymes in the toolbox for sustainable chemistry and provide specific use as biocatalysts) [Finnigan 2017]
Names used in Mycolicibacterium phlei: CAR [Finnigan 2017]; Carboxylic acid reductase [Finnigan 2017]; mpCAR [Finnigan 2017]

Protein in Mycobacterium marinum: car (B2HN69) [Akhtar 2013, Finnigan 2017, BRENDA reference 763290, Kramer 2019, Butler 2020]
Reaction and mechanism in Mycobacterium marinum: an aromatic aldehyde + NADP+ + AMP + diphosphate = an aromatic acid + NADPH + H+ + ATP (product inhibition by NADP+, adenosine monophosphate, and diphosphate indicates that the binding of substrates at the adenylation domain is ordered with ATP binding first, proposed catalytic mechanism in 4 steps, overview. The first two steps, the relatively unreactive carboxylic acid is activated to form a thioester with the phosphopantetheine arm at the N-terminal adenylation domain (1) ATP and a carboxylic acid enter the active site of the adenylation domain in which the alpha-phosphate of ATP is attacked by an O atom from the carboxylic acid to form an AMP-acyl phosphoester with the release of diphosphate.(2) The thiol group of the phosphopantetheine arm can then attack the carbonyl carbon atom of the AMP-acyl phosphoester intermediate nucleophilically to release AMP and to form an acyl thioester with the phosphopantetheine arm. (3) The phosphopantetheine arm transfers to the C-terminal reductase domain in which (4) the thioester is reduced by NADPH, the aldehyde and NADP+ are released, and the thiol of the phosphopantetheine arm is regenerated in the process) [Finnigan 2017]; an aromatic aldehyde + NADP+ + AMP + diphosphate = an aromatic acid + NADPH + H+ + ATP (the catalytic cycle starts with the activation of the carboxylate substrate with ATP in the A-domain, yielding an AMP-ester intermediate under release of pyrophosphate as the co-product. The active thiol tether of the phosphopantetheinyl moiety then binds the carboxylate, releasing AMP as a leaving group. The resulting thioester is subsequently transferred to the R domain, where it is reduced to the corresponding aldehyde product. The aldehyde is not amenable to enter a second catalytic cycle. The enzyme does not catalyze the overreduction of the aldehyde product to the respective alcohol) [BRENDA reference 763290]; an aromatic aldehyde + NADP+ + AMP + diphosphate = an aromatic acid + NADPH + H+ + ATP (carboxylic acid and ATP are first bound in the A-domain, wherein the alpha-phosphate of ATP is attacked by the acid, releasing pyrophosphate and forming an acyl-adenylate complex. The CAR enzyme then undergoes a domain shift into a thiolation state where the adenylate is then attacked by the thiol group on the phosphopantetheine arm at the carbonyl carbon, forming a thioester and releasing AMP. The CAR enzyme then undergoes another domain shift where the phosphopantetheine arm is exposed in the R-domain. Finally, the thioester is reduced by NADPH, producing the aldehyde product while returning the phosphopantetheine arm to its thiol form) [Butler 2020]
Natural substrates and products in Mycobacterium marinum: fatty acid + ATP + NADPH + H+ -> fatty aldehyde + AMP + diphosphate + NADP+ [Akhtar 2013]; aromatic carboxylate + NADPH + H+ + ATP => aromatic aldehyde + NADP+ + AMP + diphosphate [BRENDA reference 763290]; benzoate + NADPH + H+ + ATP => benzaldehyde + NADP+ + AMP + diphosphate [Kramer 2019]; vanillate + NADPH + H+ + ATP => vanillin + NADP+ + AMP + diphosphate [Kramer 2019]
Substrates and products in Mycobacterium marinum: benzoic acid + ATP + NADPH + H+ -> benzaldehyde + AMP + diphosphate + NADP+ (highest turnover number) [Akhtar 2013]; butyric acid + ATP + NADPH + H+ -> butyraldehyde + AMP + diphosphate + NADP+ (product: highest Km value) [Akhtar 2013]; capric acid + ATP + NADPH + H+ -> capraldehyde + AMP + diphosphate + NADP+ [Akhtar 2013]; caproic acid + ATP + NADPH + H+ -> caproaldehyde + AMP + diphosphate + NADP+ [Akhtar 2013]; caprylic acid + ATP + NADPH + H+ -> caprylaldehyde + AMP + diphosphate + NADP+ [Akhtar 2013]; lauric acid + ATP + NADPH + H+ -> lauraldehyde + AMP + diphosphate + NADP+ (highest catalytic efficiency) [Akhtar 2013]; aromatic acid + NADPH + H+ + ATP -> aromatic aldehyde + NADP+ + AMP + diphosphate [Finnigan 2017]; the enzyme is active against C2-C18 fatty acids. Enzyme CAR prefers substrates in which the carboxylic acid is the only polar or charged group, which gives a useful insight into the substrate specificity of the enzymes. Model development for the prediction of CAR reactivity [Finnigan 2017]; CAR enzymes exhibit a broad substrate tolerance for the conversion of organic acids to the respective aldehydes [BRENDA reference 763290]; 3-hydroxypropionate + NADPH + H+ + ATP => 3-hydroxypropanal + NADP+ + AMP + diphosphate [Kramer 2019]; 4-hydroxybutyrate + NADPH + H+ + ATP => 4-hydroxybutanal + NADP+ + AMP + diphosphate [Kramer 2019]; 5-hydroxypentanoate + NADPH + H+ + ATP => 5-hydroxypentanal + NADP+ + AMP + diphosphate [Kramer 2019]; glutarate + NADPH + H+ + ATP => 5-oxopentanoate + 1,5-pentanedial + NADP+ + AMP + diphosphate [Kramer 2019]; malonate + NADPH + H+ + ATP => 3-oxopropanoate + 1,3-propanedial + NADP+ + AMP + diphosphate (low activity) [Kramer 2019]; substrate specificity of recombinant hybrid mutant enzymes, overview [Kramer 2019]; succinate + NADPH + H+ + ATP => 4-oxobutanoate + 1,4-butanedial + NADP+ + AMP + diphosphate [Kramer 2019]; aromatic carboxylate + NADPH + H+ + ATP => aromatic aldehyde + NADP+ + AMP + diphosphate [Butler 2020]; carboxylic acid reductases (CARs) catalyze the two-electron reduction of carboxylic acids to aldehydes. The substrate scope of CARs is broad, encompassing a wide range of aromatic and aliphatic substrates [Butler 2020]
Cofactors in Mycobacterium marinum: NADPH (the enzyme has a selective preference for NADPH over NADH) [Akhtar 2013]; ATP [Finnigan 2017, BRENDA reference 763290, Kramer 2019, Butler 2020]; NADPH [Finnigan 2017, BRENDA reference 763290, Kramer 2019, Butler 2020]
Metals and ions in Mycobacterium marinum: Mg2+ (required) [BRENDA reference 763290, Kramer 2019, Butler 2020]
Activators (+) in Mycobacterium marinum: for activation, CARs require PPTase-mediated posttranslational modification of the T-domain. Through the activity of PPTase, a phosphopantetheine arm is covalently bound to a highly conserved serine domain in the T-domain. The flexibility and length of this phosphopantetheine arm enables this activated residue to transition between the A- and R-domain active sites [Butler 2020]
Inhibitors (-) in Mycobacterium marinum: AMP (product inhibition) [Finnigan 2017]; diphosphate (product inhibition) [Finnigan 2017]; NADP+ (product inhibition) [Finnigan 2017]
KM in Mycobacterium marinum: 0.048 mM for NADPH (pH and temperature not specified in the publication) [Akhtar 2013]; 0.115 mM for ATP (pH and temperature not specified in the publication) [Akhtar 2013]; 0.362 mM for benzoic acid (pH and temperature not specified in the publication) [Akhtar 2013]; stopped-flow measurements, steady-state (kcat) and single-turnover (kobs) kinetics of wild-type and hybrid mutant enzymes, comparisons, overview [Kramer 2019]
Function in Mycobacterium marinum: evolution (Aerobic bacteria and fungi typically express ATP- and NADPH-dependent enzymes, which were initially named aryl-aldehyde dehydrogenases (NADP+), but are meanwhile also mostly referred to as carboxylate reductases (CARs). These enzymes are classified as the EC 1.2.1.30 family. CAR sequences of the EC 1.2.1.30 family fall into four distinct subgroups) [BRENDA reference 763290]; analysis of A-T-R domain architecture with relaxed substrate specificity, structure-function-relationship and potential as biocatalysts for organic synthesis, respectively. Identification of key residues for CAR activity [BRENDA reference 763290]; physiological function (the phosphopantetheinyl-binding domain is recognized by a phosphopantetheinyl transferase enzyme, which attaches a phosphopantetheinyl residue to a conserved serine. Only upon this post-translational modification, the enzymes become active and are able to engage in the catalytic cycle) [BRENDA reference 763290]; physiological function (carboxylic acid reductases (CARs) are valuable biocatalysts due to their ability to reduce a broad range of carboxylate substrates into the corresponding aldehyde products. CARs are multi-domain enzymes with separate catalytic domains for the adenylation and the subsequent reduction of substrates. Inter-domain dynamics are crucial for the catalytic activities of CARs) [Kramer 2019]; evolution (CAR phylogenetic analysis and tree) [Butler 2020]; structure-function analysis and structure comparisons [Butler 2020]; physiological function (CARs, or aryl-aldehyde oxidoreductases, are Mg2+-dependent multi-domain enzymes that irreversibly catalyze the reduction of carboxylic acids to aldehydes at the cost of one ATP and one NADPH. CARs have a broad substrate scope, encompassing a wide range of aromatic and aliphatic carboxylic acids. Enzyme CAR from Mycobacterium marinum (mmCAR) reduces a number of aliphatic acids ranging from C3 to C18) [Butler 2020]
Post-translational modification in Mycobacterium marinum: side-chain modification (The phosphopantetheinyl-binding domain is recognized by a phosphopantetheinyl transferase enzyme, which attaches a phosphopantetheinyl residue to a conserved serine. Only upon this post-translational modification, the enzymes become active and are able to engage in the catalytic cycle) [BRENDA reference 763290]; phosphopantetheinylation (posttranslational phosphopantetheinylation of a serine group in the recombinant CAR that is necessary for activity) [Butler 2020]
Variants in Mycobacterium marinum: analysis of A-T-R domain architecture with relaxed substrate specificity, structure-function-relationship and potential as biocatalysts for organic synthesis, respectively [BRENDA reference 763290]; hybrid enzymes that contain domains from four bacterial CARs and one fungal CAR are constructed based on domain boundaries that are defined using a combination of bioinformatics and structural analysis. Hybrid CARs are characterized in both steady-state and transient kinetics studies using aromatic and straight-chain (C3-C5) carboxylate substrates. Kinetic data support that the inter-domain interactions play an important role in the function of both wild-type and hybrid CARs and further lead to the hypothesis that reduction is the rate-determining step in CAR catalysis. Analysis of CAR catalysis and rationale for hybrid CAR engineering, overview. Combination of Mycobacterium avium domains with domains (R, A, and P) from CARs derived from Mycobacterium marinum (Mm) resulting in hybrid enzymes: Mav(A)-Mm(PR), Mav(AP)-Mm(R), Mm(A)-Mav(PR), and Mm(AP)-Mav(R), kinetic analysis with dicarboxylate and hydroxyacid substrates, domain dynamics of hybrid CARs. Analysis of substrate specificity of recombinant hybrid mutant enzymes [Kramer 2019]
Subunits in Mycobacterium marinum: the carboxylate reductase three-domain architecture is modular. CARs are comprised of three domains: an adenylation domain (A-domain), a phosphopantetheinyl binding domain (also called transthiolation domain (T-domain), or peptidyl carrier protein (PCP domain)), and a reductase domain (R-domain). The phosphopantetheinyl-binding domain is recognized by a phosphopantetheinyl transferase enzyme, which attaches a phosphopantetheinyl residue to a conserved serine [BRENDA reference 763290]; the structure of CARs is characterized through three functional domains: an N-terminal adenylation domain (A-domain), a thiolation or peptidyl carrier protein domain (T-domain), and a C-terminal reduction domain (R-domain). Structure comparisons, overview. The A-domains of CARs are members of the ANL superfamily of adenylating enzymes. The T-domain is between 80 and 120 residues in length and is highly dynamic in nature, due to the flexible linker regions connecting the alpha helix bundle to neighboring domains in NRPSs and CARs. Domain crystal structures of CARs have demonstrated the dynamic nature of the T-domain, with the activated phosphopantetheinyl-serine positioned away from A-domains in the adenylation state (ATP bound) and situated between 20-50 A from A-domains in the thiolation state (AMP bound). While the T-domain is flexible, its short amino acid length and current domain crystal structures indicate that domain shifts involve dynamic rearrangement in both the A- and R-domains as well. Reduction domain structure and activity, molecular dynamics (MD) study [Butler 2020]
pH optimum in Mycobacterium marinum: 7.5 [Akhtar 2013]
Temperature range in Mycobacterium marinum: 26-37 °C (in vitro half-lives of 73, 70, and 48 h at 26, 30, and 37°C) [Akhtar 2013]
Cloning in Mycobacterium marinum: expressed in Escherichia coli BL21(DE3) cells [Akhtar 2013]; DNA and amino acid sequence determination and analysis, phylogenetic analysis [Finnigan 2017]; sequence comparisons and phylogenetic analysis, recombinant coexpression of His-tagged enzyme in Escherichia coli [BRENDA reference 763290]
Purification in Mycobacterium marinum: nickel affinity column chromatography [Akhtar 2013]; recombinant His-tagged enzyme from Escherichia coli by nickel affinity chromatography and desalting gel filtration [BRENDA reference 763290]
Application in Mycobacterium marinum: synthesis (by combining the carboxylic acid reductase-dependent pathway with an exogenous fatty acid-generating lipase, natural oils (coconut oil, palm oil, and algal oil bodies) can be enzymatically converted into fatty alcohols across a broad chain length range (C8-C18)) [Akhtar 2013]; synthesis (carboxylic acid reductases are important enzymes in the toolbox for sustainable chemistry and provide specific use as biocatalysts, application for the reduction of fatty acids to fatty alcohols) [Finnigan 2017]; synthesis (the enzyme can be useful for aromatic aldehyde synthesis on industrial level. The product selectivity is an essential asset of the enzyme if it is used for the biocatalytic synthesis of organic molecules on the preparative level) [BRENDA reference 763290]; synthesis (carboxylic acid reductases (CARs) catalyze the conversion of carboxylic acids to aldehydes, which are a valuable class of chemicals for many consumer and industrial applications. CARs generally exhibit broad substrate specificity that encompasses aromatic, aliphatic, and di/tri-carboxylic acids, enabling the development of biosynthetic pathways to a wide array of potential aldehyde products. De novo biosynthesis utilizing CARs have produced industrially relevant products including aromatic aldehydes, fatty and aromatic alcohols, and alkanes. De novo synthetic pathways implementing CARs have enabled the production of sustainable aldehyde products or utilized highly reactive aldehydes as intermediates in the production of chemicals including amines, alcohols, and alkanes. Aromatic aldehydes, such as vanillin, benzaldehyde, and cinnamaldehyde are particularly valuable in the fragrance and flavoring industries and are produced from petroleum feedstocks in large quantities. The CAR from Mycobacterium marinum (mmCAR) reduces a number of aliphatic acids ranging from C3 to C18, expanding the potential of CARs in synthetic pathways. Aldehydes as reactive intermediates in biosynthetic pathways, overview) [Butler 2020]
Names used in Mycobacterium marinum: ATP/NADPH-dependent carboxylic acid reductase [Finnigan 2017]; CAR [Finnigan 2017, BRENDA reference 763290, Kramer 2019, Butler 2020]; Carboxylic acid reductase [Finnigan 2017, Kramer 2019, Butler 2020]; carboxylate reductase [BRENDA reference 763290]; type I CAR [BRENDA reference 763290]; maCAR [Kramer 2019]; aryl-aldehyde oxidoreductase [Butler 2020]; mmCAR [Butler 2020]

Protein in Nocardia asteroides: JCM 3016 [Kato 1990]; studied in [Finnigan 2017, Butler 2020]
Reaction and mechanism in Nocardia asteroides: an aromatic aldehyde + NADP+ + AMP + diphosphate = an aromatic acid + NADPH + H+ + ATP (product inhibition by NADP+, adenosine monophosphate, and diphosphate indicates that the binding of substrates at the adenylation domain is ordered with ATP binding first, proposed catalytic mechanism in 4 steps, overview. The first two steps, the relatively unreactive carboxylic acid is activated to form a thioester with the phosphopantetheine arm at the N-terminal adenylation domain (1) ATP and a carboxylic acid enter the active site of the adenylation domain in which the alpha-phosphate of ATP is attacked by an O atom from the carboxylic acid to form an AMP-acyl phosphoester with the release of diphosphate.(2) The thiol group of the phosphopantetheine arm can then attack the carbonyl carbon atom of the AMP-acyl phosphoester intermediate nucleophilically to release AMP and to form an acyl thioester with the phosphopantetheine arm. (3) The phosphopantetheine arm transfers to the C-terminal reductase domain in which (4) the thioester is reduced by NADPH, the aldehyde and NADP+ are released, and the thiol of the phosphopantetheine arm is regenerated in the process) [Finnigan 2017]; an aromatic aldehyde + NADP+ + AMP + diphosphate = an aromatic acid + NADPH + H+ + ATP (carboxylic acid and ATP are first bound in the A-domain, wherein the alpha-phosphate of ATP is attacked by the acid, releasing pyrophosphate and forming an acyl-adenylate complex. The CAR enzyme then undergoes a domain shift into a thiolation state where the adenylate is then attacked by the thiol group on the phosphopantetheine arm at the carbonyl carbon, forming a thioester and releasing AMP. The CAR enzyme then undergoes another domain shift where the phosphopantetheine arm is exposed in the R-domain. Finally, the thioester is reduced by NADPH, producing the aldehyde product while returning the phosphopantetheine arm to its thiol form) [Butler 2020]
Natural substrates and products in Nocardia asteroides: aromatic acids + NADPH + H+ + ATP -> aromatic aldehydes + NADP+ + AMP + diphosphate + H2O [Kato 1990]; benzoate + NADPH + H+ + ATP => benzaldehyde + NADP+ + AMP + diphosphate [Butler 2020]
Substrates and products in Nocardia asteroides: benzoic acid + NADPH + H+ + ATP -> benzaldehyde + NADP+ + AMP + diphosphate [Kato 1990]; aromatic acid + NADPH + H+ + ATP -> aromatic aldehyde + NADP+ + AMP + diphosphate [Finnigan 2017]; the enzyme prefers benzoates and aliphatic acids that are substituted with a phenyl group in the 3-position. No reaction of this CAR with simple aliphatic acids [Finnigan 2017]; aromatic carboxylate + NADPH + H+ + ATP => aromatic aldehyde + NADP+ + AMP + diphosphate [Butler 2020]; benzoate + NADPH + H+ + ATP => benzaldehyde + NADP+ + AMP + diphosphate (via an adenylated intermediate) [Butler 2020]; carboxylic acid reductases (CARs) catalyze the two-electron reduction of carboxylic acids to aldehydes. The substrate scope of CARs is broad, encompassing a wide range of aromatic and aliphatic substrates [Butler 2020]
Cofactors in Nocardia asteroides: ATP [Kato 1990, Finnigan 2017, Butler 2020]; NADPH [Kato 1990, Finnigan 2017, Butler 2020]
Metals and ions in Nocardia asteroides: Mg2+ (required) [Kato 1990, Butler 2020]
Activators (+) in Nocardia asteroides: for activation, CARs require PPTase-mediated posttranslational modification of the T-domain. Through the activity of PPTase, a phosphopantetheine arm is covalently bound to a highly conserved serine domain in the T-domain. The flexibility and length of this phosphopantetheine arm enables this activated residue to transition between the A- and R-domain active sites [Butler 2020]
Inhibitors (-) in Nocardia asteroides: AMP (product inhibition) [Finnigan 2017]; diphosphate (product inhibition) [Finnigan 2017]; NADP+ (product inhibition) [Finnigan 2017]
Specific activity in Nocardia asteroides: 0.035 µmol/min/mg (induced cells) [Kato 1990]
Function in Nocardia asteroides: evolution (CAR phylogenetic analysis and tree) [Butler 2020]; structure-function analysis and structure comparisons [Butler 2020]; physiological function (CARs, or aryl-aldehyde oxidoreductases, are Mg2+-dependent multi-domain enzymes that irreversibly catalyze the reduction of carboxylic acids to aldehydes at the cost of one ATP and one NADPH. CARs have a broad substrate scope, encompassing a wide range of aromatic and aliphatic carboxylic acids) [Butler 2020]
Post-translational modification in Nocardia asteroides: phosphopantetheinylation (posttranslational phosphopantetheinylation of a serine group in the recombinant CAR that is necessary for activity) [Butler 2020]
Subunits in Nocardia asteroides: the structure of CARs is characterized through three functional domains: an N-terminal adenylation domain (A-domain), a thiolation or peptidyl carrier protein domain (T-domain), and a C-terminal reduction domain (R-domain). Structure comparisons, overview. The A-domains of CARs are members of the ANL superfamily of adenylating enzymes. The T-domain is between 80 and 120 residues in length and is highly dynamic in nature, due to the flexible linker regions connecting the alpha helix bundle to neighboring domains in NRPSs and CARs. Domain crystal structures of CARs have demonstrated the dynamic nature of the T-domain, with the activated phosphopantetheinyl-serine positioned away from A-domains in the adenylation state (ATP bound) and situated between 20-50 A from A-domains in the thiolation state (AMP bound). While the T-domain is flexible, its short amino acid length and current domain crystal structures indicate that domain shifts involve dynamic rearrangement in both the A- and R-domains as well. Reduction domain structure and activity, molecular dynamics (MD) study [Butler 2020]
pH optimum in Nocardia asteroides: 7.5 [Finnigan 2017]
Temperature optimum in Nocardia asteroides: 40 °C [Finnigan 2017]
Cloning in Nocardia asteroides: DNA and amino acid sequence determination and analysis, phylogenetic analysis [Finnigan 2017]
Application in Nocardia asteroides: synthesis (carboxylic acid reductases are important enzymes in the toolbox for sustainable chemistry and provide specific use as biocatalysts) [Finnigan 2017]; synthesis (carboxylic acid reductases (CARs) catalyze the conversion of carboxylic acids to aldehydes, which are a valuable class of chemicals for many consumer and industrial applications. CARs generally exhibit broad substrate specificity that encompasses aromatic, aliphatic, and di/tri-carboxylic acids, enabling the development of biosynthetic pathways to a wide array of potential aldehyde products. De novo biosynthesis utilizing CARs have produced industrially relevant products including aromatic aldehydes, fatty and aromatic alcohols, and alkanes. De novo synthetic pathways implementing CARs have enabled the production of sustainable aldehyde products or utilized highly reactive aldehydes as intermediates in the production of chemicals including amines, alcohols, and alkanes. Aromatic aldehydes, such as vanillin, benzaldehyde, and cinnamaldehyde are particularly valuable in the fragrance and flavoring industries and are produced from petroleum feedstocks in large quantities. Aldehydes as reactive intermediates in biosynthetic pathways, overview) [Butler 2020]
Names used in Nocardia asteroides: CAR [Finnigan 2017, Butler 2020]; Carboxylic acid reductase [Finnigan 2017, Butler 2020]; mpCAR [Finnigan 2017]; aryl-aldehyde oxidoreductase [Butler 2020]; naCAR [Butler 2020]

References:
[Kato 1990] Kato, N.; Konishi, H.; Masuda, M.; Joung, E.H.; Shimao, M.; Sakazawa, C. Reductive transformation of benzoate by Nocardia asteroides and hormoconis resinae (1990), J. Ferment. Bioeng., 69, 220-223.
[Akhtar 2013] Akhtar, M.K.; Turner, N.J.; Jones, P.R. Carboxylic acid reductase is a versatile enzyme for the conversion of fatty acids into fuels and chemical commodities (2013), Proc. Natl. Acad. Sci. USA, 110, 87-92.
[Finnigan 2017] Finnigan, W.; Thomas, A.; Cromar, H.; Gough, B.; Snajdrova, R.; Adams, J.P.; Littlechild, J.A.; Harmer, N.J. Characterization of carboxylic acid reductases as enzymes in the toolbox for synthetic chemistry (2017), ChemCatChem, 9, 1005-1017 .
[BRENDA reference 763290] BRENDA reference 763290 
[Kramer 2019] Kramer, L.; Le, X.; Hankore, E.D.; Wilson, M.A.; Guo, J.; Niu, W. Engineering and characterization of hybrid carboxylic acid reductases (2019), J. Biotechnol., 304, 52-56 .
[Butler 2020] Butler, N.; Kunjapur, A.M. Carboxylic acid reductases in etabolic engineering (2020), J. Biotechnol., 307, 1-14 .